cyadox
Homo sapiens, Comparative Toxicogenomics Database, MeSH C020728

Cyadox results in increased expression of protein:
- CCND1, EGF, TP53 (PMID 30265530)

Cyadox results in increased expression of mRNA:
- CCND1, TP53 (PMID 30265530)

Cyadox metabolite affects the expression of protein:
- CYP11B1, CYP11B2 (PMID 26802905)

Cyadox results in increased phosphorylation of protein:
- AKT1 (PMID 30265530)

Cyadox metabolite results in decreased expression of mRNA:
- CYP11B1 (PMID 26802905)

Cyadox metabolite affects the expression of mRNA:
- CYP11B2 (PMID 26802905)

Cyadox affects the expression of mRNA:
- EGF (PMID 30265530)

Cyadox metabolite results in increased expression of protein:
- EGF (PMID 30265530)

Cyadox results in increased expression of:
- EGF (PMID 30265530)

Interactions in context:
- Acetylcysteine inhibits the reaction [cyadox results in increased phosphorylation of AKT1 protein] (PMID 30265530)
- perifosine inhibits the reaction [cyadox results in increased phosphorylation of AKT1 protein] (PMID 30265530)
- Proanthocyanidins affects the reaction [cyadox metabolite affects the expression of CYP11B1 protein] (PMID 26802905)
- Proanthocyanidins inhibits the reaction [cyadox metabolite results in decreased expression of CYP11B1 mRNA] (PMID 26802905)
- Proanthocyanidins affects the reaction [cyadox metabolite affects the expression of CYP11B2 mRNA] (PMID 26802905)
- Proanthocyanidins affects the reaction [cyadox metabolite affects the expression of CYP11B2 protein] (PMID 26802905)
- 2-(4-morpholinyl)-8-phenyl-4H-1-benzopyran-4-one inhibits the reaction [cyadox results in increased expression of EGF] (PMID 30265530)
- Acetylcysteine inhibits the reaction [cyadox results in increased expression of EGF] (PMID 30265530)
- perifosine inhibits the reaction [cyadox results in increased expression of EGF] (PMID 30265530)
- [perifosine co-treated with cyadox] results in increased expression of FOXO1 mRNA (PMID 30265530)
- [2-(4-morpholinyl)-8-phenyl-4H-1-benzopyran-4-one co-treated with cyadox] results in increased expression of TP53 mRNA (PMID 30265530)
- Acetylcysteine inhibits the reaction [cyadox results in increased expression of TP53 mRNA] (PMID 30265530)
- perifosine inhibits the reaction [cyadox results in increased expression of TP53 mRNA] (PMID 30265530)
- perifosine inhibits the reaction [cyadox results in increased expression of TP53 protein] (PMID 30265530)

Effects on cell and tissue processes:
- cyadox metabolite results in decreased aldosterone biosynthetic process, in Adrenal Cortex, Cell Line, Tumor (PMID 26802905)
- Proanthocyanidins inhibits the reaction [cyadox metabolite results in decreased aldosterone biosynthetic process], in Adrenal Cortex, Cell Line, Tumor (PMID 26802905)
- cyadox metabolite results in decreased cell growth, in Liver, Cell Line, Transformed (PMID 30265530)
- cyadox results in decreased cell growth, in Liver, Cell Line, Transformed (PMID 30265530)
- cyadox metabolite results in decreased cell population proliferation, in Adrenal Cortex, Cell Line, Tumor (PMID 26802905)
- cyadox metabolite results in decreased glutathione peroxidase activity, in Adrenal Cortex, Cell Line, Tumor (PMID 26802905)
- Proanthocyanidins inhibits the reaction [cyadox metabolite results in decreased glutathione peroxidase activity], in Adrenal Cortex, Cell Line, Tumor (PMID 26802905)
- cyadox metabolite results in increased lipid catabolic process, in Adrenal Cortex, Cell Line, Tumor (PMID 26802905)
- Proanthocyanidins inhibits the reaction [cyadox metabolite results in increased lipid catabolic process], in Adrenal Cortex, Cell Line, Tumor (PMID 26802905)
- cyadox metabolite results in decreased membrane organization, in Adrenal Cortex, Cell Line, Tumor (PMID 26802905)
- cyadox metabolite affects reactive oxygen species biosynthetic process, in Liver, Cell Line, Transformed (PMID 30265530)
- cyadox results in increased reactive oxygen species biosynthetic process, in Liver, Cell Line, Transformed (PMID 30265530)
- cyadox metabolite results in decreased superoxide dismutase activity, in Adrenal Cortex, Cell Line, Tumor (PMID 26802905)
